iECSE_1348: Reactions with no subsystem
Organism: Escherichia coli SE11
9 reactions and 7 genes.

reaction | equation | compartment | EC | gene rule | PMID
3HBCOAHL: 3-hydroxyisobutyryl-CoA hydrolase | (S)-3-Hydroxyisobutyryl-CoA + H2O => 3-Hydroxy-2-methylpropanoate + Coenzyme A + H+ | cytosol | 3.1.2.4 | ECSE_4508 | -
GLCTR3: Glucosyltransferase III (LPS core synthesis) | Glucosyl-galactosyl-glucosyl-inner core oligosaccharide lipid A + UDPglucose => Glucosyl-glucosyl-galactosyl-glucosyl-inner core oligosaccharide lipid A + H+ + UDP | cytosol | - | ECSE_3907 | -
URFGTT | 2-Octaprenyl-6-methoxy-1,4-benzoquinone + S-Adenosyl-L-methionine => 2-Octaprenyl-3-methyl-6-methoxy-1,4-benzoquinone + S-Adenosyl-L-homocysteine + H+ | cytosol | 2.1.1.163, 2.1.1.201 | ECSE_4121 | -
RAFH: Raffinose hydrolyzing enzyme | H2O + Raffinose C18H32O16 => D-Fructose + Melibiose | cytosol | 3.2.1.26 | ECSE_2660 | -
DMALRED: (S)-Malate:(acceptor) oxidoreductase | Flavin adenine dinucleotide oxidized + L-Malate => Flavin adenine dinucleotide reduced + Oxaloacetate | cytosol | 1.1.5.4 | ECSE_2478 | -
AMMQT8_2: S-adenosylmethione:2-demethylmenaquinone methyltransferase | 2-Demethylmenaquinone 8 + S-Adenosyl-L-methionine => S-Adenosyl-L-homocysteine + H+ + Menaquinone 8 | cytosol | - | ECSE_4121 | -
PPOR: Phenylpyruvate:oxygen oxidoreductase (hydroxylating,decarboxylating) | O2 + Phenylpyruvate => 2-Hydroxyphenylacetate + CO2 | cytosol | 1.13.11.27 | ECSE_4509 | -
CELLBpts_1: Cellobiose transport via PEP:Pyr PTS | Cellobiose [extracellular space] + Phosphoenolpyruvate [cytosol] => 6-Phospho-beta-D-glucosyl-(1,4)-D-glucose [cytosol] + Pyruvate [periplasm] | several | - | ECSE_1627 | -
FFSD: Beta-fructofuranosidase | H2O + Sucrose 6-phosphate => D-Fructose + D-Glucose 6-phosphate | cytosol | 3.2.1.26 | ECSE_2660 | -